Ara4N-lipid-A biosynthetic pathway (SALTY)
GO-CAM causal activity model. Organism: Salmonella enterica subsp. enterica serovar Typhimurium str. LT2.
Gene products: arnA, arnB, arnC, arnD, arnE, arnF, arnT, udg

Activities:
1. UDP-4-amino-4-deoxy-L-arabinose:2-oxoglutarate transaminase activity, enabled by arnB [direct assay: PMID 12429098]
   UDP-beta-L-threo-pentopyranos-4-ulose(2-) => UDP-4-amino-4-deoxy-beta-L-arabinopyranose(1-) [PMID 12429098]
   part of: beta-L-Ara4N-lipid A biosynthetic process [PMID 17928292]

2. undecaprenyl-phosphate 4-deoxy-4-formamido-L-arabinose transferase activity, enabled by arnC [biological aspect of ancestor: GO_REF:0000033]
   UDP-4-deoxy-4-formamido-beta-L-arabinopyranose(2-) => 4-deoxy-4-formamido-alpha-L-arabinopyranosyl ditrans,polycis-undecaprenyl phosphate(1-) [GO_REF:0000033]
   part of: beta-L-Ara4N-lipid A biosynthetic process [PMID 17928292]

3. undecaprenyl-phosphate 4-deoxy-4-formamido-L-arabinose transferase activity, enabled by arnD [mutant phenotype: PMID 37782650]
   input: 4-deoxy-4-formamido-alpha-L-arabinopyranosyl ditrans,polycis-undecaprenyl phosphate(1-) [PMID 37782650]
   occurs in: membrane [PMID 37782650]
   part of: beta-L-Ara4N-lipid A biosynthetic process [PMID 17928292]
   is causally upstream of, positive effect (+) step 4 (arnE carbohydrate derivative transmembrane transporter activity) [mutant phenotype: PMID 37782650]

4. carbohydrate derivative transmembrane transporter activity, enabled by arnE [biological aspect of ancestor: GO_REF:0000033]
   part of: beta-L-Ara4N-lipid A biosynthetic process [PMID 17928292]
   is causally upstream of, positive effect (+) step 5 (arnF transmembrane transporter activity) [biological aspect of ancestor: GO_REF:0000033]

5. transmembrane transporter activity, enabled by arnF [biological aspect of ancestor: GO_REF:0000033]
   part of: beta-L-Ara4N-lipid A biosynthetic process [PMID 17928292]
   provides input for step 6 (arnT 4-amino-4-deoxy-L-arabinose transferase activity) [biological aspect of ancestor: GO_REF:0000033]

6. 4-amino-4-deoxy-L-arabinose transferase activity, enabled by arnT [direct assay: PMID 11535604]
   occurs in: periplasmic side of plasma membrane [PMID 11535605]
   output: beta-L-Ara4N-lipid A (located in periplasmic side of plasma membrane) [PMID 37410993]
   part of: beta-L-Ara4N-lipid A biosynthetic process [PMID 17928292]

7. UDP-glucuronate decarboxylase activity, enabled by arnA [match to sequence model: GO_REF:0000024]
   UDP-alpha-D-glucuronate(3-) => UDP-beta-L-threo-pentopyranos-4-ulose(2-) [GO_REF:0000024]
   part of: beta-L-Ara4N-lipid A biosynthetic process [PMID 17928292]

8. UDP-glucose 6-dehydrogenase activity, enabled by udg [sequence similarity: GO_REF:0000024]
   UDP-D-glucose (located in cytoplasm) => UDP-alpha-D-glucuronate(3-) [GO_REF:0000024]
   part of: beta-L-Ara4N-lipid A biosynthetic process [PMID 17928292]

9. UDP-4-amino-4-deoxy-L-arabinose formyltransferase activity, enabled by arnA [match to sequence model: GO_REF:0000024]
   UDP-4-amino-4-deoxy-beta-L-arabinopyranose(1-) => UDP-4-deoxy-4-formamido-beta-L-arabinopyranose(2-) [GO_REF:0000024]
   part of: beta-L-Ara4N-lipid A biosynthetic process [PMID 17928292]